his-43 (WB:WBGene00001917)
Organism: Caenorhabditis elegans
Type: Gene Ontology causal activity model

Annotated activities:
- his-12 acts in innate immune response [PMID 16968778]